MNXR203753: reaction in the MetaNetX namespace

Reaction: S-adenosyl-L-homocysteine + N(3)-methyluridine in 28S rRNA = S-adenosyl-L-methionine + uridine in 28S rRNA
Not balanced or not checked.
Compounds:
- S-adenosyl-L-homocysteine (MNXM1102167; chebi:57856), C14H20N6O5S, charge 0, SMILES NC1=NC=NC2=C1N=CN2[C@@H]1O[C@H](CSCC[C@H]([NH3+])C(=O)[O-])[C@@H](O)[C@H]1O
- N(3)-methyluridine in 28S rRNA (MNXM1563539; rheaG:20178)
- S-adenosyl-L-methionine (MNXM1363767; chebi:59789), C15H23N6O5S, charge 1, SMILES C[S+](CC[C@H]([NH3+])C(=O)[O-])C[C@H]1O[C@@H](N2C=NC3=C2N=CN=C3N)[C@H](O)[C@@H]1O
- uridine in 28S rRNA (MNXM1563540; rheaG:20181)

The same reaction in each source database:
- Rhea 83635: uridine in 28S rRNA + S-adenosyl-L-methionine = N(3)-methyluridine in 28S rRNA + S-adenosyl-L-homocysteine + H(+)
